Ortholog: lipopolysaccharide export system protein LptA
KEGG ortholog K09774
Symbol: lptA

## Functional classification
KEGG Orthology (KO) > Brite Hierarchies > Protein families: signaling and cellular processes > Transporters
Transporters > Other transporters > Pores ion channels

## Genes in model organisms
Escherichia coli K-12 MG1655: lptA
Pseudomonas aeruginosa PAO1: PA4460
Synechocystis sp. PCC 6803: slr0250

## Cross-references
COG: COG1934
TC: 1.B.42.1

## References
Sperandeo P et al. Characterization of lptA and lptB, two essential genes implicated in lipopolysaccharide transport to the outer membrane of Escherichia coli. J Bacteriol 189:244-53 (2007) doi:10.1128/JB.01126-06
Sperandeo P et al. Functional analysis of the protein machinery required for transport of lipopolysaccharide to the outer membrane of Escherichia coli. J Bacteriol 190:4460-9 (2008) doi:10.1128/JB.00270-08
